Organism: Homo sapiens

Regulation collected from pathway and interaction resources:
SRY (Sex-determining region Y protein) induces transcription of [this gene product] [ExTRI, NTNU.Curated; PMID 7958928]

Intercellular roles and location: intracellular, receptor, transmembrane, transmembrane predicted

Target: CYP4V2
Identifier: Q6ZWL3
Protein name: Cytochrome P450 4V2